MNXR107780: S-adenosyl-L-methionine:macrocin 3'''-O-methyltransferase

Reaction: S-adenosyl-L-homocysteine (MNXM1102167) + tylosin (MNXM1364104) + H(+) (MNXM1) = S-adenosyl-L-methionine (MNXM1363767) + macrocin (MNXM2692)
Mass and charge balanced.
Compounds:
- S-adenosyl-L-homocysteine (MNXM1102167; chebi:57856), C14H20N6O5S, charge 0, SMILES NC1=NC=NC2=C1N=CN2[C@@H]1O[C@H](CSCC[C@H]([NH3+])C(=O)[O-])[C@@H](O)[C@H]1O
- tylosin (MNXM1364104; chebi:77047), C46H78NO17, charge 1, SMILES CC[C@H]1OC(=O)C[C@@H](O)[C@H](C)[C@@H](O[C@@H]2O[C@H](C)[C@@H](O[C@H]3C[C@@](C)(O)[C@@H](O)[C@H](C)O3)[C@H]([NH+](C)C)[C@H]2O)[C@@H](CC=O)C[C@@H](C)C(=O)/C=C/C(C)=C/[C@@H]1CO[C@@H]1O[C@H](C)[C@@H](O)[C@@H](OC)[C@H]1OC
- H(+) (MNXM1; mnx:PROTON), H, charge 1, SMILES [H+]
- S-adenosyl-L-methionine (MNXM1363767; chebi:59789), C15H23N6O5S, charge 1, SMILES C[S+](CC[C@H]([NH3+])C(=O)[O-])C[C@H]1O[C@@H](N2C=NC3=C2N=CN=C3N)[C@H](O)[C@@H]1O
- macrocin (MNXM2692; chebi:76820), C45H76NO17, charge 1, SMILES CC[C@H]1OC(=O)C[C@@H](O)[C@H](C)[C@@H](O[C@@H]2O[C@H](C)[C@@H](O[C@H]3C[C@@](C)(O)[C@@H](O)[C@H](C)O3)[C@H]([NH+](C)C)[C@H]2O)[C@@H](CC=O)C[C@@H](C)C(=O)/C=C/C(C)=C/[C@@H]1CO[C@@H]1O[C@H](C)[C@@H](O)[C@@H](O)[C@H]1OC
EC numbers: 2.1.1.101 (macrocin O-methyltransferase)

The same reaction in each source database:
- KEGG R02858 (S-adenosyl-L-methionine:macrocin 3'''-O-methyltransferase): S-Adenosyl-L-methionine + Macrocin <=> S-Adenosyl-L-homocysteine + Tylosin
- MetaCyc MACROCIN-O-METHYLTRANSFERASE-RXN: S-adenosyl-L-methionine + macrocin => tylosin + S-adenosyl-L-homocysteine + H+
- Rhea 17269: macrocin + S-adenosyl-L-methionine = tylosin + S-adenosyl-L-homocysteine + H(+)
- ModelSEED rxn02051 (S-adenosyl-L-methionine:macrocin 3'''-O-methyltransferase; R02858; S-Adenosyl-L-methionine:macrocin 3'''-O-methyltransferase; S-adenosyl-L-methionine-macrocin O-methyltransferase; macrocin O-methyltransferase; macrocin methyltransferase): S-Adenosyl-L-methionine + Macrocin = S-Adenosyl-homocysteine + H+ + Tylosin
